TCF12: pathway-derived functional interactions
Reactome functional interaction network. Organism: Homo sapiens.

TCF12 acts on [activation, expression control, inhibition] REST.
TCF12 acts on [expression control, same complex, shared input] ASCL1.
TCF12 acts on [expression control, same complex] GATA3.
TCF12 acts on [expression control] ADIRF, ADORA1, ADTRP, AFAP1L2, ALX4, ANGPTL6, APOB, APP, ARHGAP24, ARSG, ASXL1, BARHL1, BARHL2, BCL3, BCLAF1, BHLHE40, BIN1, BRCA1, CALCR, CASP14, CBFA2T3, CCNK, CCR7, CD70, CD79B, CDX2, CEACAM21, CHD6, CITED1, CLEC17A, CPNE5, CSF2, CXCR1, CXCR3, DALRD3, DARS1, DCAF11, DEAF1, DLX1, DLX2, DLX5, DLX6, DMBT1, DMRT1, DMRT2, DMRTA2, DUOXA1, EBF2, EBF3, EHF, EMX2, EN1, EN2, EOMES, EPCAM, EVL, EVX2, FADD, FCER2, FEZF2, FOXD1, FOXF2, FOXG1, GATA4, GATA6, GFI1, GPER1, GPR183, GRHL3, GSC, GSE1, H1-2, H1-4, HAND1, HAND2, HAS3, HLX, HNF4A, HOXA1, HOXA10, HOXA11, HOXA2, HOXA3, HOXA4, HOXA5, HOXA9, HOXB3, HOXB4, HOXB5, HOXB6, HOXB7, HOXB8, HOXB9, HOXC10, HOXC11, HOXC5, HOXC6, HOXD10, HOXD11, HOXD12, HOXD13, HOXD3, HOXD8, HOXD9, ICOS, ID1, IGF2BP1, IKZF3, IL16, IL1RN, IL2RG, IL36G, IL4I1, IRF2, IRX4, ISL1, ITGAX, JUP, KLC3, KLF1, KMT2E, KRT6A, KRTDAP, LAT, LBX1, LCK, LDHA, LHX1, LHX2, LHX5, LHX9, LILRB1, LIME1, LITAF, LRPPRC, LTB4R, LY86, MAP3K12, MEF2D, MEIS1, MEIS2, MSC, MSH2, MSX1, MSX2, MYOG, NCOA3, NEUROG2, NFKBIA, NKX2-1.
TCF12 acts on [expression control] NKX2-2, NKX2-3, NKX2-5, NKX2-6, NPNT, NR2E1, NR2F1, NR2F2, OSR2, OTP, OTX1, OTX2, PALLD, PAX1, PAX2, PAX3, PAX6, PAX7, PAX9, PCK1, PGK1, PHOX2B, PITX1, PITX2, PKM, PLCG2, PMF1, POU2F2, POU3F2, POU3F3, POU4F1, POU4F3, PRDM8, PRKCB, PRRX1, PTMA, PTPN6, PTPRC, RAPGEFL1, RBM25, RBM38, RTN2, RUNX3, SEMA3E, SEMA7A, SERPINE2, SIM1, SIM2, SIX1, SIX3, SLC2A4RG, SMARCE1, SOX1, SOX17, SP140, SP9, SPIB, SRC, SRCAP, STAP1, SUN1, TBR1, TBX15, TBX3, TBX5, TDRD1, TFAP2A, TFAP2D, THBS1, TLR10, TLR4, TLR6, TLR7, TMEM119, TP63, UNC45B, UNCX, USP20, VAX2, VIT, WNT7A, WWOX, YAP1, YTHDF2, ZFHX3, ZIC1, ZIC4, ZMIZ2, ZMYND8, ZNF750, ZNF823.
TCF12 acts on and is acted on by [expression control] JUNB, JUND.
TCF12 is acted on by [activation] CCNH, CDK7, MNAT1.
TCF12 is acted on by [expression control, same complex, shared input] EP300.
TCF12 is acted on by [expression control, same complex] GATA1, GATA2, TAL1.
TCF12 is acted on by [expression control] CCNT2, CEBPB, CTCF, E2F6, HDAC2, HEY1, JUN, MAFK, MAX, MYC, NFE2, RAD21, TAF7, USF1.
TCF12 is functionally linked, without direction, to [same complex, shared input] ATF1, ATF2, CBFB, CREB1, RUNX1.
TCF12 is functionally linked, without direction, to [same complex] LDB1, LMO1, LMO2, MYB.
TCF12 is functionally linked, without direction, to [same reaction] EGR1.